# 5'-nucleotidase
KEGG ortholog K06952
Symbol: yfdR
EC: 3.1.3.89

Reactions catalysed
* dTMP + H2O <=> Thymidine + Orthophosphate (R01569)
* dCMP + H2O <=> Deoxycytidine + Orthophosphate (R01664)
* dGMP + H2O <=> Deoxyguanosine + Orthophosphate (R01968)
* dAMP + H2O <=> Deoxyadenosine + Orthophosphate (R02088)
* dUMP + H2O <=> Deoxyuridine + Orthophosphate (R02102)
* 2'-Deoxyinosine 5'-phosphate + H2O <=> Deoxyinosine + Orthophosphate (R12958)

Pathways
* Purine metabolism (map00230)
* Pyrimidine metabolism (map00240)
* Metabolic pathways (map01100)
* Nucleotide metabolism (map01232)

Functional classification
* Enzymes > 3. Hydrolases > 3.1  Acting on ester bonds > 3.1.3  Phosphoric-monoester hydrolases > 3.1.3.89  5'-deoxynucleotidase

Genes in model organisms
* Escherichia coli K-12 MG1655: yfdR

Cross-references
* COG: COG1896
* GO: 0002953

References
* Zimmerman MD et al. Structural insight into the mechanism of substrate specificity and catalytic activity of an HD-domain phosphohydrolase: the 5'-deoxyribonucleotidase YfbR from Escherichia coli. J Mol Biol 378:215-26 (2008) doi:10.1016/j.jmb.2008.02.036
